MNXR202197: reaction in the MetaNetX namespace

Reaction: holo-[ACP] + a (3R)-3-isocyanyl-fatty acyl-AMP = a (3R)-3-isocyanyl-fatty acyl-[ACP] + AMP
Not balanced or not checked.
Compounds:
- holo-[ACP] (MNXM1091285; rheaG:9685)
- a (3R)-3-isocyanyl-fatty acyl-AMP (MNXM1561230; chebi:194104), C14H15N6O8P*, charge -1, SMILES [*][C@H](CC(=O)OP(=O)([O-])OC[C@H]1O[C@@H](N2C=NC3=C2N=CN=C3N)[C@H](O)[C@@H]1O)[N+]#[C-]
- a (3R)-3-isocyanyl-fatty acyl-[ACP] (MNXM1563400; rheaG:18454)
- AMP (MNXM728294; chebi:456215), C10H12N5O7P, charge -2, SMILES NC1=NC=NC2=C1N=CN2[C@@H]1O[C@H](COP(=O)([O-])[O-])[C@@H](O)[C@H]1O

The same reaction in each source database:
- Rhea 74975: a (3R)-3-isocyanyl-fatty acyl-AMP + holo-[ACP] = a (3R)-3-isocyanyl-fatty acyl-[ACP] + AMP + H(+)
